phosphonopyruvate decarboxylase
Rhea reaction RHEA:20768

Enzyme classification: EC 4.1.1.82, phosphonopyruvate decarboxylase
Equation: 3-phosphonopyruvate + H(+) = phosphonoacetaldehyde + CO2
Left side:
- 3-phosphonopyruvate [3-phosphonatopyruvate(2−)]: CHEBI:71402; formula C3H3O6P, charge -2; SMILES O=C([O-])C(=O)CP(=O)([O-])O
- H(+) [hydron]: CHEBI:15378; formula H, charge 1; SMILES [H+]
Right side:
- phosphonoacetaldehyde [phosphonoacetaldehyde(1−)]: CHEBI:58383; formula C2H4O4P, charge -1; SMILES O=CCP(=O)([O-])O
- CO2 [carbon dioxide]: CHEBI:16526; formula CO2, charge 0; SMILES O=C=O
Reaction SMILES (left to right): O=C([O-])C(=O)CP(=O)([O-])O.[H+]>>[H]C(=O)CP(=O)([O-])O.O=C=O
Status: approved, chemically balanced.
Gene Ontology function: GO:0033980 phosphonopyruvate decarboxylase activity
Cross-references: MetaCyc 4.1.1.82-RXN; KEGG R04053

Enzymes curated in Swiss-Prot (2 proteins, 2 organisms):
- Streptomyces hygroscopicus: bcpC, Phosphonopyruvate decarboxylase (Q54271; physiological direction left-to-right; experimental; PMID:9127192)
- Streptomyces viridochromogenes (strain DSM 40736 / JCM 4977 / BCRC 1201 / Tue 494): ppd, Phosphonopyruvate decarboxylase (O86938; physiological direction left-to-right; by similarity)

Literature: PMID:12904299, PMID:8180189, PMID:9127192
